One subsystem of iE2348C_1286, a genome-scale metabolic model of Escherichia coli O127:H6 str. E2348/69: 139 reactions and 76 genes.

1. Ribonucleoside-diphosphate reductase (UDP) (glutaredoxin)
   Glutaredoxin (reduced) + UDP → DUDP + Glutaredoxin (oxidized) + H2O  (cytosol)
   Genes: (E2348C_RS04500 and (E2348C_RS15750 and E2348C_RS15755)) or (E2348C_RS06165 and (E2348C_RS15750 and E2348C_RS15755)) or (E2348C_RS20705 and (E2348C_RS15750 and E2348C_RS15755)) or (E2348C_RS09305 and (E2348C_RS15750 and E2348C_RS15755))

2. Nucleoside-diphosphate kinase (ATP:dUDP), EC 2.7.4.6
   ATP + DUDP ⇌ ADP + DUTP  (cytosol)
   Genes: E2348C_RS15010 or E2348C_RS02145

3. DUTP diphosphatase, EC 3.6.1.-, 3.6.1.23, 3.6.1.9
   DUTP + H2O → DUMP + H+ + Diphosphate  (cytosol)
   Genes: E2348C_RS20850 or E2348C_RS12840

4. 5'-nucleotidase (dUMP), EC 3.1.3.5, 3.1.3.89
   DUMP + H2O → Deoxyuridine + Phosphate  (cytosol)
   Genes: E2348C_RS13025 or E2348C_RS16170 or E2348C_RS25180

5. Deoxyuridine phosphorylase, EC 2.4.2.3, 2.4.2.1, 2.4.2.4, 2.4.2.2
   Deoxyuridine + Phosphate ⇌ 2-Deoxy-D-ribose 1-phosphate + Uracil  (cytosol)
   Genes: E2348C_RS25230 or E2348C_RS25240

6. Purine-nucleoside phosphorylase (Deoxyadenosine), EC 2.4.2.1
   Deoxyadenosine + Phosphate ⇌ 2-Deoxy-D-ribose 1-phosphate + Adenine  (cytosol)
   Genes: E2348C_RS25240

7. Purine-nucleoside phosphorylase (Deoxyguanosine), EC 2.4.2.1, 2.4.2.4
   Deoxyguanosine + Phosphate ⇌ 2-Deoxy-D-ribose 1-phosphate + Guanine  (cytosol)
   Genes: E2348C_RS13920 or E2348C_RS25240

8. Purine-nucleoside phosphorylase (Deoxyinosine), EC 2.4.2.1, 2.4.2.4
   Deoxyinosine + Phosphate ⇌ 2-Deoxy-D-ribose 1-phosphate + Hypoxanthine  (cytosol)
   Genes: E2348C_RS13920 or E2348C_RS25240

9. Thymidine phosphorylase, EC 2.4.2.4, 2.4.2.2
   Phosphate + Thymidine ⇌ 2-Deoxy-D-ribose 1-phosphate + Thymine  (cytosol)
   Genes: E2348C_RS25230

10. Hypoxanthine phosphoribosyltransferase (Hypoxanthine), EC 2.4.2.8
   Hypoxanthine + 5-Phospho-alpha-D-ribose 1-diphosphate → IMP + Diphosphate  (cytosol)
   Genes: E2348C_RS01225 or E2348C_RS00660

11. 5'-nucleotidase (IMP), EC 3.1.3.5, 3.1.3.99
   H2O + IMP → Inosine + Phosphate  (cytosol)
   Genes: E2348C_RS16170

12. Inosine hydrolase, EC 3.2.2.8, 3.2.2.2, 3.2.2.1
   H2O + Inosine → Hypoxanthine + D-Ribose  (cytosol)
   Genes: E2348C_RS00150

13. Hypoxanthine dehydrogenase, EC 1.17.1.4
   H2O + Hypoxanthine + NAD+ → H+ + NADH + Xanthine  (cytosol)
   Genes: E2348C_RS16730 and E2348C_RS16735 and E2348C_RS16740

14. Purine-nucleoside phosphorylase (Xanthosine), EC 2.4.2.1, 2.4.2.-
   Phosphate + Xanthosine ⇌ Alpha-D-Ribose 1-phosphate + Xanthine  (cytosol)
   Genes: E2348C_RS13920

15. Purine-nucleoside phosphorylase (Adenosine), EC 2.4.2.1
   Adenosine + Phosphate ⇌ Adenine + Alpha-D-Ribose 1-phosphate  (cytosol)
   Genes: E2348C_RS25240

16. Adenine phosphoribosyltransferase, EC 2.4.2.8, 2.4.2.7
   Adenine + 5-Phospho-alpha-D-ribose 1-diphosphate → AMP + Diphosphate  (cytosol)
   Genes: E2348C_RS02120

17. Purine-nucleoside phosphorylase (Guanosine), EC 2.4.2.15, 2.4.2.1
   Guanosine + Phosphate ⇌ Guanine + Alpha-D-Ribose 1-phosphate  (cytosol)
   Genes: E2348C_RS13920 or E2348C_RS25240

18. Guanine deaminase, EC 3.5.4.3
   Guanine + H2O + H+ → Ammonium + Xanthine  (cytosol)
   Genes: E2348C_RS16825

19. Xanthine phosphoribosyltransferase, EC 2.4.2.8, 2.4.2.22
   5-Phospho-alpha-D-ribose 1-diphosphate + Xanthine → Diphosphate + Xanthosine 5'-phosphate  (cytosol)
   Genes: E2348C_RS01225

20. 5'-nucleotidase (XMP), EC 3.1.3.5
   H2O + Xanthosine 5'-phosphate → Phosphate + Xanthosine  (cytosol)
   Genes: E2348C_RS16170

21. Xanthosine hydrolase, EC 3.2.2.1
   H2O + Xanthosine → D-Ribose + Xanthine  (cytosol)
   Genes: E2348C_RS00150

22. Xanthine dehydrogenase, EC 1.17.1.4
   H2O + NAD+ + Xanthine → H+ + NADH + Urate  (cytosol)
   Genes: E2348C_RS16730 and E2348C_RS16735 and E2348C_RS16740

23. Guanine phosphoribosyltransferase, EC 2.4.2.8, 2.4.2.7, 2.4.2.22
   Guanine + 5-Phospho-alpha-D-ribose 1-diphosphate → GMP + Diphosphate  (cytosol)
   Genes: E2348C_RS01225 or E2348C_RS00660

24. Guanylate kinase (GMP:ATP), EC 2.7.4.8
   ATP + GMP ⇌ ADP + GDP  (cytosol)
   Genes: E2348C_RS20975

25. 5'-nucleotidase (GMP), EC 3.1.3.5
   GMP + H2O → Guanosine + Phosphate  (cytosol)
   Genes: E2348C_RS16170

26. Guanosine kinase, EC 2.7.1.73
   ATP + Guanosine → ADP + GMP + H+  (cytosol)
   Genes: E2348C_RS02160

27. Purine-nucleoside phosphorylase (Inosine), EC 2.4.2.15, 2.4.2.1
   Inosine + Phosphate ⇌ Hypoxanthine + Alpha-D-Ribose 1-phosphate  (cytosol)
   Genes: E2348C_RS13920 or E2348C_RS25240

28. Pyrimidine-nucleoside phosphorylase (uracil), EC 2.4.2.3, 2.4.2.2
   Phosphate + Uridine ⇌ Alpha-D-Ribose 1-phosphate + Uracil  (cytosol)
   Genes: E2348C_RS22245

29. Dihydrouracil dehydrogenase (NAD), EC 1.3.1.1
   5,6-dihydrouracil + NAD+ ⇌ H+ + NADH + Uracil  (cytosol)
   Genes: E2348C_RS12270 and E2348C_RS12265

30. Pyrimidine oxygenase
   H+ + NADH + O2 + Uracil → NAD+ + Ureidoacrylate peracid  (cytosol)
   Genes: E2348C_RS05630 and E2348C_RS05605

31. Peroxyureidoacrylate hydrolase, EC 3.5.1.110
   H2O + Ureidoacrylate peracid → Carbamate + H+ + Peroxyaminoacrylate  (cytosol)
   Genes: E2348C_RS05625

32. Carbamate deaminase, EC 4.2.1.104, 3.5.1.110
   Carbamate + 2 H+ → CO2 + Ammonium  (cytosol)
   Genes: none (spontaneous)

33. Peroxyaminoacrylate reductase
   NADH + Peroxyaminoacrylate → 3-Aminoacrylate + H2O + NAD+  (cytosol)
   Genes: E2348C_RS05620

34. 3-aminoacrylate hydrolase, EC 3.5.1.-
   3-Aminoacrylate + H2O + H+ → Malonate semialdehyde + Ammonium  (cytosol)
   Genes: E2348C_RS05615

35. Malonic semialdehyde reductase, EC 1.1.1.298, 1.1.1.-
   H+ + Malonate semialdehyde + NADPH → 3-Hydroxypropanoate + NADP+  (cytosol)
   Genes: E2348C_RS05610 or E2348C_RS08890

36. Uracil phosphoribosyltransferase, EC 2.4.2.9
   5-Phospho-alpha-D-ribose 1-diphosphate + Uracil → Diphosphate + UMP  (cytosol)
   Genes: E2348C_RS14590

37. 5'-nucleotidase (UMP), EC 3.1.3.5
   H2O + UMP → Phosphate + Uridine  (cytosol)
   Genes: E2348C_RS16170 or E2348C_RS25180

38. Uridine kinase (GTP:Uridine), EC 2.7.1.48
   GTP + Uridine → GDP + H+ + UMP  (cytosol)
   Genes: E2348C_RS11815

39. UMP kinase, EC 2.7.4.4, 2.7.4.22, 2.7.4.14
   ATP + UMP ⇌ ADP + UDP  (cytosol)
   Genes: E2348C_RS04800 or E2348C_RS00910

40. Insosine kinase, EC 2.7.1.73
   ATP + Inosine → ADP + H+ + IMP  (cytosol)
   Genes: E2348C_RS02160

41. Deoxyuridine kinase (ATP:Deoxyuridine), EC 2.7.1.145, 2.7.1.21
   ATP + Deoxyuridine → ADP + DUMP + H+  (cytosol)
   Genes: E2348C_RS07265

42. Thymidylate synthase, EC 2.1.1.45
   DUMP + 5,10-Methylenetetrahydrofolate → 7,8-Dihydrofolate + DTMP  (cytosol)
   Genes: E2348C_RS16610

43. DTMP kinase, EC 2.7.4.13, 2.7.4.12, 2.7.4.9
   ATP + DTMP ⇌ ADP + DTDP  (cytosol)
   Genes: E2348C_RS06345

44. Nucleoside-diphosphate kinase (ATP:dTDP), EC 2.7.4.6
   ATP + DTDP ⇌ ADP + DTTP  (cytosol)
   Genes: E2348C_RS02145 or E2348C_RS15010

45. Nucleoside triphosphate pyrophosphorylase (dttp), EC 3.6.1.19, 3.6.1.9
   DTTP + H2O → DTMP + H+ + Diphosphate  (cytosol)
   Genes: E2348C_RS16350 or E2348C_RS12840

46. 5'-nucleotidase (dTMP), EC 3.1.3.35, 3.1.3.89, 3.1.3.5
   DTMP + H2O → Phosphate + Thymidine  (cytosol)
   Genes: E2348C_RS13025 or E2348C_RS16170 or E2348C_RS25180

47. Thymidine kinase (ATP:thymidine), EC 2.7.1.145, 2.7.1.21
   ATP + Thymidine → ADP + DTMP + H+  (cytosol)
   Genes: E2348C_RS07265

48. Uridylate kinase (dUMP), EC 2.7.4.13, 2.7.4.4, 2.7.4.9
   ATP + DUMP ⇌ ADP + DUDP  (cytosol)
   Genes: E2348C_RS00910

49. 5'-nucleotidase (dTMP), EC 3.1.3.35, 3.1.3.89, 3.1.3.5
   DTMP + H2O → Phosphate + Thymidine  (periplasm)
   Genes: ushA [E2348C_RS02175] or E2348C_RS23575

50. 5'-nucleotidase (dAMP), EC 3.1.3.5, 3.1.3.89
   DAMP + H2O → Deoxyadenosine + Phosphate  (periplasm)
   Genes: ushA [E2348C_RS02175] or E2348C_RS23575

51. 5'-nucleotidase (AMP), EC 3.1.3.5
   AMP + H2O → Adenosine + Phosphate  (periplasm)
   Genes: ushA [E2348C_RS02175] or E2348C_RS23575

52. 5'-nucleotidase (dGMP), EC 3.1.3.5, 3.1.3.89
   DGMP + H2O → Deoxyguanosine + Phosphate  (periplasm)
   Genes: ushA [E2348C_RS02175] or E2348C_RS23575

53. 5'-nucleotidase (GMP), EC 3.1.3.5
   GMP + H2O → Guanosine + Phosphate  (periplasm)
   Genes: ushA [E2348C_RS02175] or E2348C_RS23575

54. 5'-nucleotidase (XMP), EC 3.1.3.5
   H2O + Xanthosine 5'-phosphate → Phosphate + Xanthosine  (periplasm)
   Genes: ushA [E2348C_RS02175] or E2348C_RS23575

55. 5'-nucleotidase (IMP), EC 3.1.3.5, 3.1.3.99
   H2O + IMP → Inosine + Phosphate  (periplasm)
   Genes: ushA [E2348C_RS02175] or E2348C_RS23575

56. 5'-nucleotidase (dIMP) (periplasm)
   DIMP C10H12N4O7P + H2O → Deoxyinosine + Phosphate  (periplasm)
   Genes: ushA [E2348C_RS02175] or E2348C_RS23575

57. 5'-nucleotidase (dUMP), EC 3.1.3.5, 3.1.3.89
   DUMP + H2O → Deoxyuridine + Phosphate  (periplasm)
   Genes: ushA [E2348C_RS02175] or E2348C_RS23575

58. 2',3'-cyclic-nucleotide phosphodiesterase (AMP) (periplasm), EC 3.1.4.16
   2',3'-Cyclic AMP + H2O → 3 AMP + H+  (periplasm)
   Genes: E2348C_RS24460

59. 3'-nucleotidase (AMP) (periplasm), EC 3.1.3.6
   3 AMP + H2O → Adenosine + Phosphate  (periplasm)
   Genes: E2348C_RS24460

60. 2',3'-cyclic-nucleotide phosphodiesterase (GMP) (periplasm), EC 3.1.4.16
   2',3'-Cyclic GMP + H2O → Guanosine 3 phosphate + H+  (periplasm)
   Genes: E2348C_RS24460

61. 3'-nucleotidase (GMP) (periplasm), EC 3.1.3.6
   Guanosine 3 phosphate + H2O → Guanosine + Phosphate  (periplasm)
   Genes: E2348C_RS24460

62. 2',3'-cyclic-nucleotide phosphodiesterase (CMP) (periplasm), EC 3.1.4.16
   2',3'-Cyclic CMP + H2O → 3 CMP + H+  (periplasm)
   Genes: E2348C_RS24460

63. 3'-nucleotidase (CMP) (periplasm), EC 3.1.3.6
   3 CMP + H2O → Cytidine + Phosphate  (periplasm)
   Genes: E2348C_RS24460

64. 2',3'-cyclic-nucleotide phosphodiesterase (UMP) (periplasm), EC 3.1.4.16
   2',3'-Cyclic UMP + H2O → 3 UMP + H+  (periplasm)
   Genes: E2348C_RS24460

65. 3'-nucleotidase (UMP) (periplasm), EC 3.1.3.6
   3 UMP + H2O → Phosphate + Uridine  (periplasm)
   Genes: E2348C_RS24460

66. Adenylate kinase, EC 2.7.4.3
   AMP + ATP ⇌ 2 ADP  (cytosol)
   Genes: E2348C_RS02145

67. Adentylate kinase (GTP), EC 2.7.4.10, 2.7.4.4
   AMP + GTP ⇌ ADP + GDP  (cytosol)
   Genes: E2348C_RS02145

68. Adenylate cyclase, EC 4.6.1.1
   ATP → CAMP + Diphosphate  (cytosol)
   Genes: E2348C_RS22025

69. 3',5'-cyclic-nucleotide phosphodiesterase, EC 3.1.4.53, 3.1.4.17
   CAMP + H2O → AMP + H+  (cytosol)
   Genes: E2348C_RS08645

70. ADPribose diphosphatase, EC 3.6.1.13
   ADPribose + H2O → AMP + 2 H+ + Alpha-D-Ribose 5-phosphate  (cytosol)
   Genes: E2348C_RS19540 or E2348C_RS17870

71. ATP amine hydrolysis (spontaneous), EC 3.5.4.17, 3.5.4.18
   ATP + H2O + H+ → ITP + Ammonium  (cytosol)
   Genes: none (spontaneous)

72. Adentylate kinase (ITP)
   AMP + ITP ⇌ ADP + IDP  (cytosol)
   Genes: E2348C_RS02145

73. Nucleoside triphosphate pyrophosphorylase (itp), EC 3.6.1.8, 3.6.1.-, 3.6.1.9
   H2O + ITP → H+ + IMP + Diphosphate  (cytosol)
   Genes: E2348C_RS17190

74. Nucleoside-triphosphatase (ITP), EC 3.6.1.5
   H2O + ITP → H+ + IDP + Phosphate  (cytosol)
   Genes: E2348C_RS24150 or E2348C_RS25300

75. AMP nucleosidase, EC 3.2.2.4
   AMP + H2O → Adenine + Alpha-D-Ribose 5-phosphate  (cytosol)
   Genes: E2348C_RS11205

76. Ap5A hydrolase, EC 3.6.1.61
   P1,P5-Bis(5'-adenosyl) pentaphosphate + H2O → ADP + ATP + 2 H+  (cytosol)
   Genes: E2348C_RS00270

77. Ap4A synthetase, EC 2.7.7
   2 ATP + H+ → P1,P4-Bis(5'-adenosyl) tetraphosphate + Diphosphate  (cytosol)
   Genes: E2348C_RS16865

78. Ap4A hydrolase, EC 3.6.1.41
   P1,P4-Bis(5'-adenosyl) tetraphosphate + H2O → 2 ADP + 2 H+  (cytosol)
   Genes: E2348C_RS00270

79. CMP nucleosidase, EC 3.2.2.10
   CMP + H2O → Cytosine + Alpha-D-Ribose 5-phosphate  (cytosol)

80. Cytosine deaminase, EC 3.5.4.1
   Cytosine + H2O + H+ → Ammonium + Uracil  (cytosol)
   Genes: E2348C_RS01560

81. Cytidylate kinase (CMP), EC 2.7.4.25, 2.7.4.14
   ATP + CMP ⇌ ADP + CDP  (cytosol)
   Genes: E2348C_RS04800

82. Nucleoside-diphosphate kinase (ATP:CDP), EC 2.7.4.6
   ATP + CDP ⇌ ADP + CTP  (cytosol)
   Genes: E2348C_RS15010 or E2348C_RS02145

83. Ribonucleoside-triphosphate reductase (CTP) (flavodoxin)
   CTP + 2 Flavodoxin reduced + 2 H+ → DCTP + 2 Flavodoxin semi oxidized + H2O  (cytosol)
   Genes: (E2348C_RS03055 and E2348C_RS22715 and E2348C_RS24565 and E2348C_RS24560) or (E2348C_RS16890 and E2348C_RS22715 and E2348C_RS24565 and E2348C_RS24560) or (E2348C_RS03055 and E2348C_RS24565) or (E2348C_RS16890 and E2348C_RS24565)

84. DCTP deaminase, EC 3.5.4.13
   DCTP + H2O + H+ → DUTP + Ammonium  (cytosol)
   Genes: E2348C_RS11810

85. Nucleoside triphosphate pyrophosphorylase (dctp), EC 3.6.1.9, 3.6.1.12, 3.6.1.65
   DCTP + H2O → DCMP + H+ + Diphosphate  (cytosol)
   Genes: E2348C_RS16350 or E2348C_RS12840 or E2348C_RS10075

86. Cytidylate kinase (dCMP), EC 2.7.4.13, 2.7.4.14, 2.7.4.25
   ATP + DCMP ⇌ ADP + DCDP  (cytosol)
   Genes: E2348C_RS04800

87. Nucleoside-diphosphate kinase (ATP:dCDP), EC 2.7.4.6
   ATP + DCDP ⇌ ADP + DCTP  (cytosol)
   Genes: E2348C_RS02145 or E2348C_RS15010

88. 5'-nucleotidase (dCMP), EC 3.1.3.5, 3.1.3.89
   DCMP + H2O → Deoxycytidine + Phosphate  (cytosol)
   Genes: E2348C_RS16170 or E2348C_RS13025

89. Deoxycytidine deaminase, EC 3.5.4.5
   Deoxycytidine + H2O + H+ → Deoxyuridine + Ammonium  (cytosol)
   Genes: E2348C_RS12250

90. Nucleoside triphosphate pyrophosphorylase (ctp), EC 3.6.1.8, 3.6.1.9, 3.6.1.65
   CTP + H2O → CMP + H+ + Diphosphate  (cytosol)
   Genes: E2348C_RS10075 or E2348C_RS16350

91. Nucleoside-triphosphatase (CTP), EC 3.6.1.5, 3.6.1.15
   CTP + H2O → CDP + H+ + Phosphate  (cytosol)
   Genes: E2348C_RS24150

92. Ribonucleoside-diphosphate reductase (CDP), EC 1.17.4.1
   CDP + Reduced thioredoxin → DCDP + H2O + Oxidized thioredoxin  (cytosol)
   Genes: ((E2348C_RS12755 and E2348C_RS12760) and E2348C_RS21890) or ((E2348C_RS12755 and E2348C_RS12760) and E2348C_RS15320)

93. Ribonucleoside-diphosphate reductase (CDP) (glutaredoxin)
   CDP + Glutaredoxin (reduced) → DCDP + Glutaredoxin (oxidized) + H2O  (cytosol)
   Genes: (E2348C_RS04500 and (E2348C_RS15750 and E2348C_RS15755)) or (E2348C_RS20705 and (E2348C_RS15750 and E2348C_RS15755)) or (E2348C_RS09305 and (E2348C_RS15750 and E2348C_RS15755)) or (E2348C_RS06165 and (E2348C_RS15750 and E2348C_RS15755))

94. GTP amine hydrolysis (spontaneous)
   GTP + H2O + H+ → Ammonium + XTP  (cytosol)
   Genes: none (spontaneous)

95. Nucleoside triphosphate pyrophosphorylase (xtp), EC 3.6.1.66, 3.6.1.-
   H2O + XTP → H+ + Diphosphate + Xanthosine 5'-phosphate  (cytosol)
   Genes: E2348C_RS17190

96. Nucleoside-triphosphatase (XTP), EC 3.6.1
   H2O + XTP → H+ + Phosphate + XDP  (cytosol)
   Genes: E2348C_RS25300

97. Gp4G hydrolase
   P1,P4-Bis(5'-guanosyl) tetraphosphate + H2O → 2 GDP + 2 H+  (cytosol)
   Genes: E2348C_RS00270

98. Guanylate cyclase, EC 4.6.1.2, 4.6.1.1
   GTP → 3',5'-Cyclic GMP + Diphosphate  (cytosol)

99. 3',5'-cyclic-nucleotide phosphodiesterase, EC 3.1.4.35, 3.1.4.17
   3',5'-Cyclic GMP + H2O → GMP + H+  (cytosol)
   Genes: E2348C_RS08645

100. Nicotinate-nucleotide adenylyltransferase, EC 2.7.7.18, 2.7.7.1
   ATP + H+ + Nicotinate D-ribonucleotide ⇌ Deamino-NAD+ + Diphosphate  (cytosol)
   Genes: E2348C_RS02835

101. Nucleoside-diphosphate kinase (ATP:GDP), EC 2.7.4.6
   ATP + GDP ⇌ ADP + GTP  (cytosol)
   Genes: E2348C_RS02145 or E2348C_RS15010

102. Nucleoside-diphosphate kinase (ATP:UDP), EC 2.7.4.6
   ATP + UDP ⇌ ADP + UTP  (cytosol)
   Genes: E2348C_RS02145 or E2348C_RS15010

103. Ribonucleoside-triphosphate reductase (UTP) (flavodoxin)
   2 Flavodoxin reduced + 2 H+ + UTP → DUTP + 2 Flavodoxin semi oxidized + H2O  (cytosol)
   Genes: (E2348C_RS03055 and E2348C_RS22715 and E2348C_RS24565 and E2348C_RS24560) or (E2348C_RS16890 and E2348C_RS22715 and E2348C_RS24565 and E2348C_RS24560) or (E2348C_RS03055 and E2348C_RS24565) or (E2348C_RS16890 and E2348C_RS24565)

104. Nucleoside triphosphate pyrophosphorylase (utp), EC 3.6.1.8, 3.6.1.9
   H2O + UTP → H+ + Diphosphate + UMP  (cytosol)
   Genes: E2348C_RS16350

105. Nucleoside-triphosphatase (GTP) (periplasm), EC 3.6.1.5, 3.6.5.5, 3.6.1.15, 3.6.5.3, 3.6.5.1, 3.6.5.2, 3.6.5.6, 3.6.5.4
   GTP + H2O → GDP + H+ + Phosphate  (periplasm)
   Genes: E2348C_RS05135

106. 5'-nucleotidase (UMP), EC 3.1.3.5
   H2O + UMP → Phosphate + Uridine  (periplasm)
   Genes: ushA [E2348C_RS02175] or E2348C_RS23575

107. 5'-nucleotidase (CMP), EC 3.1.3.5, 3.1.3.91
   CMP + H2O → Cytidine + Phosphate  (cytosol)
   Genes: E2348C_RS16170

108. Cytidine deaminase, EC 3.5.4.5
   Cytidine + H2O + H+ → Ammonium + Uridine  (cytosol)
   Genes: E2348C_RS12250

109. Cytidine kinase (GTP), EC 2.7.1.48, 2.7.1.213
   Cytidine + GTP → CMP + GDP + H+  (cytosol)
   Genes: E2348C_RS11815

110. 5'-nucleotidase (dCMP), EC 3.1.3.5, 3.1.3.89
   DCMP + H2O → Deoxycytidine + Phosphate  (periplasm)
   Genes: ushA [E2348C_RS02175] or E2348C_RS23575

111. 5'-nucleotidase (CMP), EC 3.1.3.5, 3.1.3.91
   CMP + H2O → Cytidine + Phosphate  (periplasm)
   Genes: ushA [E2348C_RS02175] or E2348C_RS23575

112. Nucleoside-triphosphatase (GTP), EC 3.6.1.5, 3.6.5.5, 3.6.1.15, 3.6.5.3, 3.6.5.1, 3.6.5.2, 3.6.5.6, 3.6.5.4
   GTP + H2O → GDP + H+ + Phosphate  (cytosol)
   Genes: E2348C_RS24150

113. 5'-nucleotidase (AMP), EC 3.1.3.5
   AMP + H2O → Adenosine + Phosphate  (cytosol)
   Genes: E2348C_RS16170

114. Adenosine deaminase, EC 3.5.4.4
   Adenosine + H2O + H+ → Inosine + Ammonium  (cytosol)
   Genes: E2348C_RS09135

115. Adenosine kinase, EC 2.7.1.74, 2.7.1.20
   Adenosine + ATP → ADP + AMP + H+  (cytosol)
   Genes: E2348C_RS02145

116. Nucleoside triphosphate pyrophosphorylase (gtp), EC 3.6.1.8, 3.6.1.-, 3.6.1.9
   GTP + H2O → GMP + H+ + Diphosphate  (cytosol)
   Genes: E2348C_RS00535 or E2348C_RS16350

117. Nucleoside triphosphate pyrophosphorylase (atp), EC 3.6.1.8, 3.6.1.9
   ATP + H2O → AMP + H+ + Diphosphate  (cytosol)
   Genes: E2348C_RS16350

118. Nucleoside triphosphate tripolyhydrolase
   GTP + H2O → Guanosine + Inorganic triphosphate  (cytosol)
   Genes: E2348C_RS00860

119. Ribonucleoside-diphosphate reductase (GDP), EC 1.17.4.1
   GDP + Reduced thioredoxin → DGDP + H2O + Oxidized thioredoxin  (cytosol)
   Genes: ((E2348C_RS12755 and E2348C_RS12760) and E2348C_RS21890) or ((E2348C_RS12755 and E2348C_RS12760) and E2348C_RS15320)

120. Deoxyguanylate kinase (dGMP:ATP), EC 2.7.4.13, 2.7.4.12, 2.7.4.8
   ATP + DGMP ⇌ ADP + DGDP  (cytosol)
   Genes: E2348C_RS20975

121. Nucleoside-diphosphate kinase (ATP:dGDP), EC 2.7.4.6
   ATP + DGDP ⇌ ADP + DGTP  (cytosol)
   Genes: E2348C_RS02145 or E2348C_RS15010

122. Nucleoside triphosphate pyrophosphorylase (dgtp), EC 3.6.1.-, 3.6.1.19, 3.6.1.9
   DGTP + H2O → DGMP + H+ + Diphosphate  (cytosol)
   Genes: E2348C_RS00535 or E2348C_RS16350

123. 5'-nucleotidase (dGMP), EC 3.1.3.5, 3.1.3.89
   DGMP + H2O → Deoxyguanosine + Phosphate  (cytosol)
   Genes: E2348C_RS13025 or E2348C_RS16170

124. Nucleoside triphosphate tripolyhydrolase, EC 3.1.5.1
   DGTP + H2O → Deoxyguanosine + Inorganic triphosphate  (cytosol)
   Genes: E2348C_RS00860

125. Ribonucleoside-diphosphate reductase (ADP), EC 1.17.4.1
   ADP + Reduced thioredoxin → DADP + H2O + Oxidized thioredoxin  (cytosol)
   Genes: ((E2348C_RS12755 and E2348C_RS12760) and E2348C_RS15320) or ((E2348C_RS12755 and E2348C_RS12760) and E2348C_RS21890)

126. Nucleoside-diphosphate kinase (ATP:dADP), EC 2.7.4.6
   ATP + DADP ⇌ ADP + DATP  (cytosol)
   Genes: E2348C_RS02145 or E2348C_RS15010

127. DATP amine hydrolysis (spontaneous)
   DATP + H2O + H+ → DITP(4-) + Ammonium  (cytosol)
   Genes: none (spontaneous)

128. Nucleoside triphosphate pyrophosphorylase (ditp), EC 3.6.1.66, 3.6.1.-
   DITP(4-) + H2O → DIMP C10H12N4O7P + H+ + Diphosphate  (cytosol)
   Genes: E2348C_RS17190

129. 5'-nucleotidase (dIMP)
   DIMP C10H12N4O7P + H2O → Deoxyinosine + Phosphate  (cytosol)
   Genes: E2348C_RS13025 or E2348C_RS16170

130. Nucleoside-triphosphatase (dITP)
   DITP(4-) + H2O → DIDP; 2'-deoxyinosine-5'-diphosphate(3-) + H+ + Phosphate  (cytosol)
   Genes: E2348C_RS25300

131. Nucleoside triphosphate pyrophosphorylase (datp), EC 3.6.1.19, 3.6.1.9
   DATP + H2O → DAMP + H+ + Diphosphate  (cytosol)
   Genes: E2348C_RS16350 or E2348C_RS10640

132. Deoxyadenylate kinase, EC 2.7.4.11, 2.7.4.13, 2.7.4.3
   ATP + DAMP ⇌ ADP + DADP  (cytosol)
   Genes: E2348C_RS02145

133. 5'-nucleotidase (dAMP), EC 3.1.3.5, 3.1.3.89
   DAMP + H2O → Deoxyadenosine + Phosphate  (cytosol)
   Genes: E2348C_RS13025 or E2348C_RS16170

134. Deoxyadenosine deaminase, EC 3.5.4.4
   Deoxyadenosine + H2O + H+ → Deoxyinosine + Ammonium  (cytosol)
   Genes: E2348C_RS09135

135. Ribonucleoside-diphosphate reductase (GDP) (glutaredoxin)
   GDP + Glutaredoxin (reduced) → DGDP + Glutaredoxin (oxidized) + H2O  (cytosol)
   Genes: (E2348C_RS04500 and (E2348C_RS15750 and E2348C_RS15755)) or (E2348C_RS20705 and (E2348C_RS15750 and E2348C_RS15755)) or (E2348C_RS06165 and (E2348C_RS15750 and E2348C_RS15755)) or (E2348C_RS09305 and (E2348C_RS15750 and E2348C_RS15755))

136. Ribonucleoside-diphosphate reductase (ADP) (glutaredoxin)
   ADP + Glutaredoxin (reduced) → DADP + Glutaredoxin (oxidized) + H2O  (cytosol)
   Genes: (E2348C_RS06165 and (E2348C_RS15750 and E2348C_RS15755)) or (E2348C_RS20705 and (E2348C_RS15750 and E2348C_RS15755)) or (E2348C_RS09305 and (E2348C_RS15750 and E2348C_RS15755)) or (E2348C_RS04500 and (E2348C_RS15750 and E2348C_RS15755))

137. Ribonucleoside-triphosphate reductase (ATP) (flavodoxin)
   ATP + 2 Flavodoxin reduced + 2 H+ → DATP + 2 Flavodoxin semi oxidized + H2O  (cytosol)
   Genes: (E2348C_RS03055 and E2348C_RS22715 and E2348C_RS24565 and E2348C_RS24560) or (E2348C_RS16890 and E2348C_RS22715 and E2348C_RS24565 and E2348C_RS24560) or (E2348C_RS03055 and E2348C_RS24565) or (E2348C_RS16890 and E2348C_RS24565)

138. Ribonucleoside-triphosphate reductase (GTP) (flavodoxin)
   2 Flavodoxin reduced + GTP + 2 H+ → DGTP + 2 Flavodoxin semi oxidized + H2O  (cytosol)
   Genes: (E2348C_RS03055 and E2348C_RS22715 and E2348C_RS24565 and E2348C_RS24560) or (E2348C_RS16890 and E2348C_RS22715 and E2348C_RS24565 and E2348C_RS24560) or (E2348C_RS03055 and E2348C_RS24565) or (E2348C_RS16890 and E2348C_RS24565)

139. Ribonucleoside-diphosphate reductase (UDP), EC 1.17.4.1
   Reduced thioredoxin + UDP → DUDP + H2O + Oxidized thioredoxin  (cytosol)
   Genes: ((E2348C_RS12755 and E2348C_RS12760) and E2348C_RS21890) or ((E2348C_RS12755 and E2348C_RS12760) and E2348C_RS15320)

Subsystem: Nucleotide Salvage Pathway